Organism: Homo sapiens

Steps (the source gives no order; links and order are inferred where one step's product is used by another):

(1) Transport
Reaction: PAR1 (F2R) [Golgi apparatus] → PAR1 (F2R) [integral to membrane]
Catalysed by: Thrombin (F2)
References, PMID: 7730369, 8390469, 7961693
Leads to: step 2

(2)
Reaction: PAR1 (F2R) → PAR1-active (F2R) {active} + PAR1 propeptide (F2R)
Compartment: integral to membrane
Catalysed by: Thrombin (F2)
References, PMID: 7608215, 1328213, 1717851, 1654318, 1652467, 8145852, 7683662, 1310695, 8136362, 1313429, 1672265, 8206902
Leads to: step 8, step 9, step 5, step 10, step 24, step 19, step 4

(3) Complex assembly
Reaction: PAR1/zyxin → zyxin {active} [focal adhesion] + PAR1-active (F2R) {active} [integral to membrane] + PAR1 propeptide (F2R) [integral to membrane]
Catalysed by: Thrombin (F2)
Where:
  PAR1/zyxin = complex of zyxin, PAR1 (F2R)
References, PMID: 7608215, 1328213, 1717851, 1654318, 19690217, 1652467, 8145852, 7683662, 1310695, 1313429, 1672265, 8206902
Leads to: step 8, step 9, step 5, step 10, step 24, step 19, step 23, step 4, regulation of vascular permeability

(4) Complex assembly
Reaction: G13/GDP/G beta/gamma {inactive} [plasma membrane] + GTP → GDP + G13/GTP {active, form 2} [plasma membrane] + GNB1/GNG2
Catalysed by: PAR1-active (F2R) {active} [integral to membrane]
Where:
  G13/GDP/G beta/gamma {inactive} = complex of G13 (GNA13) {S-palmitoyl-L-cysteine at 14, S-palmitoyl-L-cysteine at 18, S-palmitoyl-L-cysteine at 37}, GNG2, GDP, GNB1
  G13/GTP {active, form 2} = complex of G13 (GNA13) {S-palmitoyl-L-cysteine at 14, S-palmitoyl-L-cysteine at 18, S-palmitoyl-L-cysteine at 37}, GTP
  GNB1/GNG2 = complex of GNG2, GNB1
References, PMID: 14528298, 8290554, 10922491
Leads to: step 27

(5) Complex assembly
Reaction: G12/GDP/G beta/gamma {inactive} + GTP → GDP + GNB1/GNG2 + G12/GTP {active}
Catalysed by: PAR1-active (F2R) {active} [integral to membrane]
Where:
  G12/GDP/G beta/gamma {inactive} = complex of GNG2, GDP, GNB1, G12 (GNA12)
  G12/GTP {active} = complex of G12 (GNA12), GTP
References, PMID: 8290554, 10364236
Leads to: step 6, step 7

(6)
Reaction: AKAP13 → AKAP13 {active}
Catalysed by: G12/GTP {active}
References, PMID: 10480888
Leads to: step 34

(7)
Reaction: p115RhoGEF (ARHGEF1) → p115RhoGEF (ARHGEF1) {active}
Catalysed by: G12/GTP {active}
References, PMID: 10480888
Leads to: step 33

(8) Complex assembly
Reaction: Gq family/GDP/G beta/gamma {inactive} + GTP → GDP + GNB1/GNG2 + Gi family/GTP {active, form 2}
Catalysed by: PAR1-active (F2R) {active} [integral to membrane]
Where:
  Gq family/GDP/G beta/gamma {inactive} = complex of Gq family, GNG2, GDP, GNB1
  Gq family = any of GNA11, GNAQ, GNA15, GNA14
  Gi family/GTP {active, form 2} = complex of Gq family, GTP
References, PMID: 7729552, 1328213, 8982657, 8132575, 9296496, 8458876
Leads to: step 11, step 15, cAMP biosynthetic process

(9)
Reaction: PAR1-active (F2R) {active} → PAR1-active (F2R) {O-phospho-L-serine, O-phospho-L-threonine}
Compartment: integral to membrane
Catalysed by: GRK3
References, PMID: 10893235, 8955127, 7961693, 8288570
Leads to: step 20

(10) Complex assembly
Reaction: Gi family/GDP/Gbeta gamma {inactive} + GTP → GNB1/GNG2 {active} + GDP + Gi family/GTP {active, form 2}
Catalysed by: PAR1-active (F2R) {active} [integral to membrane]
Where:
  Gi family/GDP/Gbeta gamma {inactive} = complex of Gi family, GNG2, GDP, GNB1
  Gi family = any of GNAI2, GNAI3, GNAO2, GNAO1, GNAZ, GNAI1
  GNB1/GNG2 {active} = complex of GNG2, GNB1
References, PMID: 1328213, 8982657, 1845999, 8132575, 17303701, 8458876, 12039967
Leads to: step 11, step 12, step 15, step 17, cAMP biosynthetic process

(11)
Reaction: PLC beta → PLC beta {active} [plasma membrane]
Catalysed by: Gi family/GTP {active, form 2}
Where:
  PLC beta = any of PLC beta 3 (PLCB3), PLC beta 2 (PLCB2), PLC beta 1 (PLCB1)
  PLC beta {active} = any of PLC beta 3 (PLCB3), PLC beta 2 (PLCB2), PLC beta 1 (PLCB1)
References, PMID: 1328213
Leads to: step 13

(12)
Reaction: PLC beta → PLC beta {active} [plasma membrane]
Catalysed by: GNB1/GNG2 {active}
References, PMID: 1328213, 12039967
Leads to: step 13

(13)
Reaction: PI-4-5-P2 [plasma membrane] → DAG [plasma membrane] + IP3
Catalysed by: PLC beta {active} [plasma membrane]
References, PMID: 7683662, 1328213, 8557676, 9296496
Leads to: step 14

(14) Transport
Reaction: Ca2+ → Ca2+ [cytoplasm]
Catalysed by: IP3
References, PMID: 7683662, 1313429, 8132575, 9296496, 8145852

(15)
Reaction: TRPC6 → TRPC6 {active}
Catalysed by: Gi family/GTP {active, form 2}
References, PMID: 17197445
Leads to: step 16

(16) Transport
Reaction: Ca2+ [extracellular region] → Ca2+ [cytoplasm]
Catalysed by: TRPC6 {active}
References, PMID: 17197445

(17) Complex assembly
Reaction: GNB1/GNG2 {active} + PI3K {form 2} → G beta/gamma/PI3K {active}
Where:
  PI3K {form 2} = complex of P110-alpha (PIK3CA), PIK3R1
  G beta/gamma/PI3K {active} = complex of P110-alpha (PIK3CA), PIK3R1, GNG2, GNB1
References, PMID: 12215488, 10224146
Leads to: step 18, platelet aggregation, MAPKKK cascade

(18) Complex assembly
Inputs: G beta/gamma/PI3K {active}
References, PMID: 12215488

(19)
Reaction: PAR1-active (F2R) {active} → PAR1-active (F2R) {O-phospho-L-serine, O-phospho-L-threonine}
Compartment: integral to membrane
Catalysed by: GRK5 (GRK3)
Positive regulators: the process Endothelial Cell
References, PMID: 10861009, 10893235, 8955127, 7961693
Leads to: step 20

(20) Transport
Reaction: PAR1-active (F2R) {O-phospho-L-serine, O-phospho-L-threonine} [integral to membrane] → PAR1-active (F2R) {O-phospho-L-serine, O-phospho-L-threonine} [clathrin-coated vesicle]
Catalysed by: Dynamin/GTP
Where:
  Dynamin/GTP = complex of Dynamin (DNM1), GTP
  Dynamin (DNM1) = any of DNM1 {S-palmitoyl-L-cysteine at 447}, Dynamin 2 (DNM2) {S-palmitoyl-L-cysteine at 399}
References, PMID: 7730369, 7683662, 10893235, 15023990
Leads to: step 21

(21) Transport
Reaction: PAR1-active (F2R) {O-phospho-L-serine, O-phospho-L-threonine} [clathrin-coated vesicle] → PAR1-active (F2R) {O-phospho-L-serine, O-phospho-L-threonine} [early endosome]
References, PMID: 8390469, 7961693
Leads to: step 22

(22) Transport
Reaction: PAR1-active (F2R) {O-phospho-L-serine, O-phospho-L-threonine} [early endosome] → PAR1-active (F2R) {O-phospho-L-serine, O-phospho-L-threonine} [lysosome]
Catalysed by: SNX1 [endosome]
Negative regulators: SNX1/SNX2
Where:
  SNX1/SNX2 = complex of SNX1 {inactive}, SNX2
References, PMID: 12058063, 8390469, 7961693, 16407403

(23) Transport with reaction
Reaction: VASP [cytoplasm] → VASP {active} [focal adhesion]
Catalysed by: zyxin {active} [focal adhesion]
References, PMID: 19690217
Leads to: positive regulation of stress fiber assembly

(24) Complex assembly
Reaction: beta Arrestin1 (ARRB1) + PAR1-active (F2R) {active} [integral to membrane] → PAR1/beta Arrestin1
Where:
  PAR1/beta Arrestin1 = complex of beta Arrestin1 (ARRB1), PAR1 (F2R) {inactive}
References, PMID: 14699102, 11694535

(25) Complex assembly
Reaction: PAR1/PAR3 → PAR1/PAR3 {active} + PAR1 propeptide (F2R)
Compartment: integral to membrane
Catalysed by: Thrombin (F2)
Where:
  PAR1/PAR3 = complex of PAR3 (F2RL2), PAR1 (F2R)
  PAR1/PAR3 {active} = complex of PAR3 (F2RL2), PAR1-active (F2R) {active}
References, PMID: 7608215, 1328213, 1717851, 1654318, 1652467, 8145852, 17376866, 7683662, 1310695, 1313429, 1672265, 8206902
Leads to: step 26

(26) Complex assembly
Reaction: G13/GDP/G beta/gamma {inactive} [plasma membrane] + GTP → GDP + G13/GTP {active, form 2} [plasma membrane] + GNB1/GNG2
Catalysed by: PAR1/PAR3 {active} [integral to membrane]
References, PMID: 17376866, 14528298, 8290554, 10922491
Leads to: step 27

(27) Complex assembly
Reaction: G13/GTP {active, form 2} [plasma membrane] + p115RhoGEF (ARHGEF1) → G13/GTP/p115RhoGEF {active} [plasma membrane]
Where:
  G13/GTP/p115RhoGEF {active} = complex of G13 (GNA13) {S-palmitoyl-L-cysteine at 14, S-palmitoyl-L-cysteine at 18, S-palmitoyl-L-cysteine at 37}, p115RhoGEF (ARHGEF1), GTP
References, PMID: 17298951
Leads to: step 30

(28) Transport with reaction
Reaction: PKC alpha (PRKCA) → PKC alpha (PRKCA) {active, O-phospho-L-serine at 657} [plasma membrane]
Catalysed by: DAG | Ca2+ [cytoplasm]
References, PMID: 17197445
Leads to: step 29

(29) Complex assembly
Reaction: RhoA/GDP/RHOGDI {inactive} [plasma membrane] → RHOGDI (ARHGDIA) {inactive, O-phospho-L-serine at 101, O-phospho-L-serine at 174} + RhoA/GDP {inactive} [plasma membrane]
Catalysed by: PKC alpha (PRKCA) {active, O-phospho-L-serine at 657} [plasma membrane]
Where:
  RhoA/GDP/RHOGDI {inactive} = complex of RHOGDI (ARHGDIA), GDP, RHOA
  RhoA/GDP {inactive} = complex of GDP, RHOA
References, PMID: 17197445
Leads to: step 33, step 34, step 30

(30)
Reaction: RhoA/GDP {inactive} [plasma membrane] + GTP → GDP + RhoA/GTP {active} [plasma membrane]
Catalysed by: G13/GTP/p115RhoGEF {active} [plasma membrane]
Where:
  RhoA/GTP {active} = complex of GTP, RHOA
References, PMID: 14528298, 17298951
Leads to: step 31

(31)
Reaction: ROCK1-ROCK2 → ROCK1-ROCK2 {active}
Catalysed by: RhoA/GTP {active} [plasma membrane]
Where:
  ROCK1-ROCK2 = any of ROCK2, ROCK1
  ROCK1-ROCK2 {active} = any of ROCK2, ROCK1
References, PMID: 14528298
Leads to: step 32

(32)
Reaction: myosin II complex {form 2} → myosin II complex {active}
Catalysed by: ROCK1-ROCK2 {active}
Where:
  myosin II complex {form 2} = complex of MYL2
  myosin II complex {active} = complex of MYL2 {phosphorylated residue}
References, PMID: 11307824, 14528298
Leads to: platelet aggregation, Regulation of Cell Shape, chemotaxis

(33)
Reaction: RhoA/GDP {inactive} [plasma membrane] + GTP → GDP + RhoA/GTP {active} [plasma membrane]
Catalysed by: p115RhoGEF (ARHGEF1) {active}
References, PMID: 10480888, 10364236
Leads to: step 35, step 36

(34)
Reaction: RhoA/GDP {inactive} [plasma membrane] + GTP → GDP + RhoA/GTP {active} [plasma membrane]
Catalysed by: AKAP13 {active}
References, PMID: 10480888, 10364236
Leads to: step 35, step 36

(35)
Reaction: PKN (PKN1) → PKN (PKN1) {active}
Catalysed by: RhoA/GTP {active} [plasma membrane]
References, PMID: 18713748
Leads to: regulation of vascular permeability, focal adhesion assembly

(36)
Reaction: ROCK1-ROCK2 → ROCK1-ROCK2 {active}
Catalysed by: RhoA/GTP {active} [plasma membrane]
References, PMID: 10364236, 18713748
Leads to: regulation of vascular permeability, positive regulation of stress fiber assembly

(37) Transport with reaction
Reaction: PKC delta (PRKCD) → PKC delta (PRKCD) {active} [plasma membrane]
Catalysed by: DAG
References, PMID: 17210830
Leads to: step 38

(38)
Reaction: eNOS (NOS3) → eNOS (NOS3) {active, O-phospho-L-serine at 1179}
Catalysed by: PKC delta (PRKCD) {active} [plasma membrane] | Ca2+ [cytoplasm]
References, PMID: 17210830

(39) Transport with reaction
Reaction: Classical PKCs → Classical PKCs {active} [plasma membrane]
Catalysed by: Ca2+ [cytoplasm] | DAG
Where:
  Classical PKCs = any of PRKCG, PRKCB1, PRKCB2, PKC alpha (PRKCA)
  Classical PKCs {active} = any of PRKCG, PRKCB1, PRKCB2, PKC alpha (PRKCA)
References, PMID: 9296496
Leads to: step 40, platelet aggregation, MAPKKK cascade

(40)
Inputs: Classical PKCs {active}
Compartment: plasma membrane
References, PMID: 16709572, 12215488

Participating genes (44): AKAP13, ARHGDIA, ARHGEF1, ARRB1, DNM1, DNM2, F2, F2R, F2RL2, GNA11, GNA12, GNA13, GNA14, GNA15, GNAI1, GNAI2, GNAI3, GNAO1, GNAQ, GNAZ, GNB1, GNG2, GRK3, MYL2, NOS3, P29777, PIK3CA, PIK3R1, PKN1, PLCB1, PLCB2, PLCB3, PRKCA, PRKCB, PRKCD, PRKCG, RHOA, ROCK1, ROCK2, SNX1, SNX2, TRPC6, VASP, ZYX

Name of the pathway: PAR1-mediated thrombin signaling events
NCI-Nature Pathway Interaction Database thrombin_par1_pathway

Outcomes:
- platelet aggregation: positive regulators: myosin II complex {active}
- platelet aggregation: positive regulators: Classical PKCs {active}
- platelet aggregation: positive regulators: G beta/gamma/PI3K {active}
- Regulation of Cell Shape: positive regulators: myosin II complex {active}
- chemotaxis: positive regulators: myosin II complex {active}
- chemotaxis: positive regulators: Dendritic Cell
- positive regulation of stress fiber assembly: positive regulators: VASP {active}
- positive regulation of stress fiber assembly: positive regulators: ROCK1-ROCK2 {active}
- regulation of vascular permeability: positive regulators: ROCK1-ROCK2 {active}
- regulation of vascular permeability: positive regulators: zyxin {active}
- regulation of vascular permeability: positive regulators: PKN (PKN1) {active}
- focal adhesion assembly: positive regulators: PKN (PKN1) {active}
- MAPKKK cascade: positive regulators: Classical PKCs {active}
- MAPKKK cascade: positive regulators: G beta/gamma/PI3K {active}
- cAMP biosynthetic process: negative regulators: Gi family/GTP {active, form 2}